Dimdazenil (INN)
KEGG drug D13231

## Properties
- Formula: C17H17ClN6O2
- Exact mass: 372.1102
- Mol weight: 372.81

## Efficacy
- Sedative-hypnotic

## Pathways of the targets
- Neuroactive ligand-receptor interaction (hsa04080)
- Neuroactive ligand signaling (hsa04082)
- GABAergic synapse (hsa04727)

## Class
- Neuropsychiatric agent
- DG01835  Benzodiazepine sedative-hypnotics

## Classification
- Anatomical Therapeutic Chemical (ATC) classification > N NERVOUS SYSTEM > N05 PSYCHOLEPTICS > N05C HYPNOTICS AND SEDATIVES > N05CD Benzodiazepine derivatives > N05CD16 Dimdazenil
- Drug groups > Neuropsychiatric agent > DG01835  Benzodiazepine sedative-hypnotics
- Target-based classification of drugs > Ion channels > Ligand-gated ion channels > GABA (ionotropic) > GABR

## Comment
- Benzodiazepine derivative
- ATC code: N05CD16

## Cross-references
- CAS: 308239-86-3
- PubChem: 523033182
